Relations of Homo sapiens SPINK7 in Comparative Toxicogenomics Database, through Pathway Commons
Gene-to-gene relations here were derived automatically, often by joining two papers through a shared chemical. They need not mean that one gene acts on the other.

SPINK7 is affected by 2,3,7,8-tetrachlorodibenzodioxine [PMID 23152189]; Arsenic [PMID 32525701]; CGP 52608 [PMID 28238834]; Lactic Acid [PMID 30851411]; aflatoxin B1 [PMID 27153756]; benzo[a]pyrene [PMID 27901495]; sodium dodecyl sulfate [PMID 31734321].
SPINK7 is in a complex with RORA.